retene
Danio rerio, Comparative Toxicogenomics Database, MeSH C447880

Retene results in increased expression of mRNA:
- cyp1c1, cyp1c2, fgf7, foxq1a, mamdc2b, nfe2l2b, per2, wfikkn1 (PMID 36093370)
- cyp1a (PMID 22120849)

Retene affects the expression of mRNA:
- ccn2b, cyb5a, dhrs13l1, gstp1.2, sult6b1 (PMID 36093370)

Retene results in increased expression of protein:
- cyp1a (PMID 29094189)

Interactions in context:
- [Benzophenanthridines analog co-treated with benzo(b)fluorene co-treated with retene] results in decreased expression of AGXTA mRNA (PMID 22120849)
- [Benzophenanthridines analog co-treated with benzo(b)fluorene co-treated with retene] results in decreased expression of AGXTB mRNA (PMID 22120849)
- [Benzophenanthridines analog co-treated with benzo(b)fluorene co-treated with retene] results in increased expression of ALAS1 mRNA (PMID 22120849)
- [Benzophenanthridines analog co-treated with benzo(b)fluorene co-treated with retene] results in decreased expression of BFB mRNA (PMID 22120849)
- [Benzophenanthridines analog co-treated with benzo(b)fluorene co-treated with retene] results in increased expression of CCL1 mRNA (PMID 22120849)
- [Benzophenanthridines analog co-treated with benzo(b)fluorene co-treated with retene] results in increased expression of CMBL mRNA (PMID 22120849)
- [Benzophenanthridines analog co-treated with benzo(b)fluorene co-treated with retene] results in decreased expression of COMTD1 mRNA (PMID 22120849)
- [Benzophenanthridines analog co-treated with benzo(b)fluorene co-treated with retene] results in increased expression of CYP1A mRNA (PMID 22120849)
- CYP1A gene mutant form results in increased susceptibility to retene (PMID 39107868)
- [pyrene co-treated with fluoranthene co-treated with retene co-treated with benz(a)anthracene co-treated with chrysene co-treated with naphthalene co-treated with acenaphthene co-treated with phenanthrene co-treated with fluorene] results in increased expression of CYP1A protein (PMID 29630969)
- [pyrene co-treated with retene co-treated with benz(a)anthracene] results in increased expression of CYP1A protein (PMID 29630969)
- [Benzophenanthridines analog co-treated with benzo(b)fluorene co-treated with retene] results in decreased expression of DESI1A mRNA (PMID 22120849)
- [Benzophenanthridines analog co-treated with benzo(b)fluorene co-treated with retene] results in increased expression of DHRS13L1 mRNA (PMID 22120849)
- [Benzophenanthridines analog co-treated with benzo(b)fluorene co-treated with retene] results in decreased expression of F7I mRNA (PMID 22120849)
- [Benzophenanthridines analog co-treated with benzo(b)fluorene co-treated with retene] results in decreased expression of GC mRNA (PMID 22120849)
- [Benzophenanthridines analog co-treated with benzo(b)fluorene co-treated with retene] results in increased expression of GSR mRNA (PMID 22120849)
- [Benzophenanthridines analog co-treated with benzo(b)fluorene co-treated with retene] results in increased expression of GSTO1 mRNA (PMID 22120849)
- [Benzophenanthridines analog co-treated with benzo(b)fluorene co-treated with retene] results in increased expression of GSTO2 mRNA (PMID 22120849)
- [Benzophenanthridines analog co-treated with benzo(b)fluorene co-treated with retene] results in increased expression of GSTP1 mRNA (PMID 22120849)
- [Benzophenanthridines analog co-treated with benzo(b)fluorene co-treated with retene] results in increased expression of HAMP mRNA (PMID 22120849)
- [Benzophenanthridines analog co-treated with benzo(b)fluorene co-treated with retene] results in increased expression of KEAP1A mRNA (PMID 22120849)
- [Benzophenanthridines analog co-treated with benzo(b)fluorene co-treated with retene] results in increased expression of OPN1MW2 mRNA (PMID 22120849)
- [Benzophenanthridines analog co-treated with benzo(b)fluorene co-treated with retene] results in decreased expression of PCK2 mRNA (PMID 22120849)
- [Benzophenanthridines analog co-treated with benzo(b)fluorene co-treated with retene] results in increased expression of PER2 mRNA (PMID 22120849)
- [Benzophenanthridines analog co-treated with benzo(b)fluorene co-treated with retene] results in increased expression of PGD mRNA (PMID 22120849)
- [Benzophenanthridines analog co-treated with benzo(b)fluorene co-treated with retene] results in increased expression of PLEKHF1 mRNA (PMID 22120849)
- [Benzophenanthridines analog co-treated with benzo(b)fluorene co-treated with retene] results in increased expression of PRDX1 mRNA (PMID 22120849)
- [Benzophenanthridines analog co-treated with benzo(b)fluorene co-treated with retene] results in increased expression of PSME1 mRNA (PMID 22120849)
- [Benzophenanthridines analog co-treated with benzo(b)fluorene co-treated with retene] results in decreased expression of SELENOP2 mRNA (PMID 22120849)
- [Benzophenanthridines analog co-treated with benzo(b)fluorene co-treated with retene] results in increased expression of SQSTM1 mRNA (PMID 22120849)
- [Benzophenanthridines analog co-treated with benzo(b)fluorene co-treated with retene] results in increased expression of TAF11 mRNA (PMID 22120849)
- [Benzophenanthridines analog co-treated with benzo(b)fluorene co-treated with retene] results in decreased expression of TTR mRNA (PMID 22120849)
- [Benzophenanthridines analog co-treated with benzo(b)fluorene co-treated with retene] results in increased expression of TXN mRNA (PMID 22120849)

Effects on cell and tissue processes:
- [retene affects larval development] which affects axis specification, in Body Regions (PMID 29094189)
- [pyrene co-treated with retene co-treated with benz(a)anthracene] affects body morphogenesis, in Torso (PMID 29630969)
- retene affects chemosensory behavior, in Embryo, Nonmammalian (PMID 29094189)
- [retene affects larval behavior] which affects chemosensory behavior (PMID 29094189)
- AHR protein affects the reaction [retene affects embryo development], in Head (PMID 36093370)
- AHR protein affects the reaction [retene affects embryo development], in Skeleton (PMID 36093370)
- retene affects embryo development, in Embryo, Nonmammalian (PMID 29094189)
- retene affects embryo development, in Embryo, Nonmammalian, Skeleton (PMID 36093370)
- retene affects embryo development, in Embryo, Nonmammalian, Head (PMID 36093370)
- [retene affects larval development] which affects eye development, in Body Regions (PMID 29094189)
- [pyrene co-treated with fluoranthene co-treated with retene co-treated with benz(a)anthracene co-treated with chrysene co-treated with naphthalene co-treated with acenaphthene co-treated with phenanthrene co-treated with fluorene] results in decreased habituation (PMID 29630969)
- retene affects larval behavior (PMID 29094189)
- [retene affects larval behavior] which affects optomotor response (PMID 29094189)
- retene affects larval development, in Body Regions (PMID 29094189)
- retene affects larval development, in Yolk Sac (PMID 29094189)
- retene affects larval development, in Jaw (PMID 29094189)
- [retene affects larval development] which affects pectoral fin development, in Body Regions (PMID 29094189)
- [retene affects larval development] which affects pericardium development, in Body Regions (PMID 29094189)
- [[pyrene co-treated with fluoranthene co-treated with retene co-treated with benz(a)anthracene co-treated with chrysene co-treated with naphthalene co-treated with acenaphthene co-treated with phenanthrene co-treated with fluorene] affects response to light stimulus] which affects motor behavior (PMID 29630969)
- [[pyrene co-treated with retene co-treated with benz(a)anthracene] affects response to light stimulus] which affects motor behavior (PMID 29630969)
- [retene affects response to light stimulus] which affects motor behavior (PMID 29630969)
- [pyrene co-treated with fluoranthene co-treated with retene co-treated with benz(a)anthracene co-treated with chrysene co-treated with naphthalene co-treated with acenaphthene co-treated with phenanthrene co-treated with fluorene] affects notochord development, in Notochord (PMID 29630969)
- [pyrene co-treated with retene co-treated with benz(a)anthracene] affects notochord development, in Notochord (PMID 29630969)
- retene affects notochord development, in Notochord (PMID 29630969)
- retene affects notochord development, in Embryo, Nonmammalian (PMID 29094189)
- retene affects optomotor response, in Embryo, Nonmammalian (PMID 29094189)
- [pyrene co-treated with fluoranthene co-treated with retene co-treated with benz(a)anthracene co-treated with chrysene co-treated with naphthalene co-treated with acenaphthene co-treated with phenanthrene co-treated with fluorene] affects response to light stimulus (PMID 29630969)
- [pyrene co-treated with retene co-treated with benz(a)anthracene] affects response to light stimulus (PMID 29630969)
- retene affects response to light stimulus (PMID 29630969)
